# pmc3 regulon

Organism: Schizosaccharomyces pombe
Source: Gene Ontology annotations (PomBase)

Activated targets (1):
- mcs6 (SPBC19F8.07), transcription factor TFIIH associated cyclin-dependent protein kinase Mcs6: target of transcription coactivator activity, direct assay, during or as part of positive regulation of transcription initiation by RNA polymerase II, PMID 10625684

Regulator gene: SPAC17C9.05c, mediator complex subunit Med27
